ATP2B1 (ATPase, Ca++ transporting, plasma membrane 1)
Signalling relations curated in SPIKE. Organism: Homo sapiens.

- Upstream: MIR204 inhibits (-) ATP2B1. Real-Time RT-PCR [Lee 2010, PMID 20369013]
- Interacts with: BCR [PMID 15494376]